# Secreted frizzled-related protein 4 (gene SFRP4, UniProt Q6FHJ7, HMDBP09094, locus 7p14.1); also called Frizzled protein, human endometrium, FrpHE, sFRP-4

Organism: Homo sapiens
Location: Secreted
General function: Involved in protein binding
Specific function: Soluble frizzled-related proteins (sFRPS) function as modulators of Wnt signaling through direct interaction with Wnts. They have a role in regulating cell growth and differentiation in specific cell types. SFRP4 may act as a regulator of adult uterine morphology and function. Increases apoptosis during ovulation possibly through modulation of FZ1/FZ4/WNT4 signaling. Has phosphaturic effects by specifically inhibiting sodium-dependent phosphate uptake
Domains: Fz (PF01392), NTR (PF01759)

## Associated metabolites
Sodium

## Gene Ontology
Function: protein binding; binding

## References
PMID 14702039, PMID 15489334, PMID 12690205, PMID 10211996, PMID 12952927, PMID 10728394, PMID 19480240